MNXR109808: arsenate:(acceptor) oxidoreductase

Reaction: arsenite(3-) (MNXM1092581) + Acceptor (MNXM8975) = Reduced acceptor (MNXM1102419) + arsenate (MNXM1137656)
Not balanced or not checked.
Compounds:
- arsenite(3-) (MNXM1092581; chebi:29866), AsO3, charge -3, SMILES [O-][As]([O-])[O-]
- Acceptor (MNXM8975; keggC:C00028)
- Reduced acceptor (MNXM1102419; keggC:C00030)
- arsenate (MNXM1137656; chebi:48597), HAsO4, charge -2, SMILES [H]O[As](=O)([O-])[O-]
EC numbers: 1.20.99.1 (arsenate reductase (donor))

The same reaction in each source database:
- KEGG R05752 (arsenate:(acceptor) oxidoreductase): Arsenite + Acceptor <=> Arsenate ion + Reduced acceptor
